Gluconeogenesis in Haemophilus influenzae (strain ATCC 51907 / DSM 11121 / KW20 / Rd)

Class: Carbohydrate biosynthesis

Member: Fructose-1,6-bisphosphatase class 1, gene fbp (HI_1645), UniProt P45292, EC 3.1.3.11
  beta-D-fructose 1,6-bisphosphate + H2O = beta-D-fructose 6-phosphate + phosphate [RHEA:11064]
  Cofactors: Mg(2+)
  Location: Cytoplasm
  Evidence for the pathway: by sequence model
Member: Fructose-1,6-bisphosphatase class 2, gene glpX (HI_0667), UniProt P44811, EC 3.1.3.11
  beta-D-fructose 1,6-bisphosphate + H2O = beta-D-fructose 6-phosphate + phosphate [RHEA:11064]
  Cofactors: Mn(2+)
  Location: Cytoplasm
  Function: Catalyzes the hydrolysis of fructose 1,6-bisphosphate to fructose 6-phosphate.
Member: Phosphoenolpyruvate carboxykinase (ATP), gene pckA (HI_0809), UniProt P43923, EC 4.1.1.49
  oxaloacetate + ATP = phosphoenolpyruvate + ADP + CO2 [RHEA:18617]
  Cofactors: Mn(2+)
  Location: Cytoplasm
  Evidence for the pathway: by sequence model
Member: Glucose-6-phosphate isomerase, gene pgi (HI_1576), UniProt P44312, EC 5.3.1.9
  alpha-D-glucose 6-phosphate = beta-D-fructose 6-phosphate [RHEA:11816]
  Location: Cytoplasm
  Function: Catalyzes the reversible isomerization of glucose-6-phosphate to fructose-6-phosphate.
  Evidence for the pathway: by sequence model
Member: L-serine dehydratase, gene sdaA (HI_0288), UniProt P71349, EC 4.3.1.17
  L-serine = pyruvate + NH4(+) [RHEA:19169]
  Cofactors: [4Fe-4S] cluster
Member: Triosephosphate isomerase, gene tpiA (HI_0678), UniProt P43727, EC 5.3.1.1
  D-glyceraldehyde 3-phosphate = dihydroxyacetone phosphate [RHEA:18585]
  Location: Cytoplasm
  Function: Involved in the gluconeogenesis. Catalyzes stereospecifically the conversion of dihydroxyacetone phosphate (DHAP) to D-glyceraldehyde-3-phosphate (G3P).
  Evidence for the pathway: by sequence model
